NKX2-1: innate immunity interactions
Curated in InnateDB. Organism: Homo sapiens.

NKX2-1 physically associates with SCGB3A2 promoter (physical association). chromatin immunoprecipitation assay, epithelial cell, lung adenocarcinoma cell line, PMID 15485815
NKX2-1 physically associates with SCGB3A2 promoter (physical association). electrophoretic mobility supershift assay, epithelial cell, lung adenocarcinoma cell line, PMID 15485815
NKX2-1 physically associates with Scgb3a2 promoter (physical association; Scgb3a2 DNA). electrophoretic mobility supershift assay, epithelial cell, lung adenocarcinoma cell line, PMID 11682631